N-Oleoyl-N-methyltaurine degradation pathway (EAWAG Biocatalysis/Biodegradation Database)

N-Oleoyl-N-methyltaurine is an amphoteric surfactant used in insecticides, antimicrobials, skin cream, detergents, cosmetics, paper pulping and mining industries. Although widely used, little toxicology data exists. Major environmental or toxic effects have not been observed.
N-Oleoyl-N-methyltaurine is hydrolyzed to oleate and N-methyltaurine in P. alcaligenes. Oleate can form a CoA thioester and then is subject to beta-oxidation or can be used for biosynthesis of unsaturated fatty acids, while N-methyltaurine is transported out of the cell (Denger et al., 2008). N-Methyltaurine is converted to methylamine by Alcaligenes faecalis MT1. Methylamine is then excreted from the cell. The other byproduct of the reaction, sulfoacetaldehyde, is converted to acetylphosphate and sulfite via an inducible sulfoacetaldehyde acetyltransferase. Sulfite is oxidized to sulfate in the presence of an undefined sulfite dehydrogenase with ferricyanide as the electron acceptor and is excreted from the cell. Acetylphosphate is a biochemical intermediate in metabolism (Weinitschke et al., 2006). Paracoccus denitrificans can use methylamine dehydrogenase (MADH), to oxidize methylamine to formaldehyde which is a biochemical intermediate in metabolism (Harms et al., 2001).
Organisms known to start this pathway: Pseudomonas alcaligenes.

Reactions in order from the starting compound:
1. N-oleoyl-N-methyltaurine amidase (EC 3.5.1.-): N-Oleoyl-N-methyltaurine (CCCCCCCC\C=C\CCCCCCCC(=O)N(C)CCS([O-])(=O)=O) + OH- => Oleate (CCCCCCCC\C=C\CCCCCCCC([O-])=O) + N-Methyltaurine (CNCCS([O-])(=O)=O); rule bt0430: tertiary Amide to Carboxylate + secondary Amine; reference: Denger K, Mayer J, Hollemeyer K, Cook AM. FEMS Microbiol Lett (2008) 288(1): 112-7.
2. N-methyltaurine dehydrogenase (EC 1.4.99.2): N-Methyltaurine (CNCCS([O-])(=O)=O) + H2O + cyc cox => Methylamine (CN) + Sulfoacetaldehyde ([O-]S(=O)(=O)CC=O) + cyc cred; rule bt0063: primary Amine to Aldehyde or Ketone; reference: Weinitschke S, Denger K, Smits TH, Hollemeyer K, Cook AM. Microbiology (2006) 152(Pt 4): 1179-86.

Text map:
                      N-oleoyl-N-methyltaurine
                       Pseudomonas alcaligenes
                                 |
                                 | N-oleoyl-N-methyltaurine
                                 | amidase
         +-----------------------+
         |                       |
         |                       |
         v                       v
       Oleate             N-Methyltaurine
         |           Alcaligenes faecalis MT1
         |                       |
         |                       | N-methyltaurine dehydrogenase
         v                       |
    Intermediary                 +------------------------+
     Metabolism                  |                        |
       (KEGG)                    |                        |
                                 v                        v
                            Methylamine           Sulfoacetaldehyde
                                 |                        |
                                 |                        |
                                 |                        |
                                 |                        |
                                 v                        v
                               to the                Intermediary
                             Glyphosate               Metabolism
                              Pathway                   (KEGG)